L-lysine biosynthesis via AAA pathway in Ignicoccus hospitalis (strain KIN4/I / DSM 18386 / JCM 14125)

Class: Amino-acid biosynthesis

Sub-pathway: L-lysine from L-alpha-aminoadipate (Thermus route)
Step 2 of 5: Putative [LysW]-aminoadipate/[LysW]-glutamate kinase, gene lysZ (Igni_0621), UniProt A8AA51, EC 2.7.2.17, 2.7.2.19
  [amino-group carrier protein]-C-terminal-N-(1,4-dicarboxybutan-1-yl)-L-glutamine + ATP = [amino-group carrier protein]-C-terminal-N-(1-carboxy-5-phosphooxy-5-oxopentan-1-yl)-L-glutamine + ADP [RHEA:41944]
  [amino-group carrier protein]-C-terminal-gamma-(L-glutamyl)-L-glutamate + ATP = [amino-group carrier protein]-C-terminal-gamma-(5-phospho-L-glutamyl)-L-glutamate + ADP [RHEA:52632]
  Location: Cytoplasm
  Function: Involved in both the arginine and lysine biosynthetic pathways. Phosphorylates the LysW-bound precursors glutamate (for arginine biosynthesis), respectively alpha-aminoadipate (for lysine biosynthesis).
  Evidence for the pathway: by sequence model
Step 3 of 5: Putative [LysW]-L-2-aminoadipate/[LysW]-L-glutamate phosphate reductase, gene lysY (Igni_0728), UniProt A8AAF8, EC 1.2.1.103, 1.2.1.106
  [amino-group carrier protein]-C-terminal-N-(1-carboxy-5-oxopentan-1-yl)-L-glutamine + phosphate + NADP(+) = [amino-group carrier protein]-C-terminal-N-(1-carboxy-5-phosphooxy-5-oxopentan-1-yl)-L-glutamine + NADPH + H(+) [RHEA:41948]
  [amino-group carrier protein]-C-terminal-gamma-(L-glutamyl-5-semialdehyde)-L-glutamate + phosphate + NADP(+) = [amino-group carrier protein]-C-terminal-gamma-(5-phospho-L-glutamyl)-L-glutamate + NADPH + H(+) [RHEA:52668]
  Location: Cytoplasm
  Function: Involved in both the arginine and lysine biosynthetic pathways.
  Evidence for the pathway: by sequence model
